Transcription factor: GABPA (GA binding protein transcription factor subunit alpha)
Organism: Homo sapiens
Source: OmniPath curated transcription factor targets

Targets, with the resources that list them (584):
- TIMMDC1: ENCODE-proximal
- TAF1C (TATA-box binding protein associated factor, RNA polymerase I subunit C): ENCODE-proximal
- DHX8: ENCODE-proximal
- RPS6KC1: ENCODE-proximal
- WDR37: DoRothEA, ENCODE-proximal, HOCOMOCO, ReMap
- NME7: ENCODE-proximal
- ALKBH3: ENCODE-proximal
- SNRPE: ENCODE-proximal
- CCDC71: ENCODE-proximal
- IL1RN (interleukin 1 receptor antagonist): ENCODE-distal
- KIF22: ENCODE-proximal
- FGL1: ENCODE-distal
- ZNF410: ENCODE-proximal
- EMG1: ENCODE-proximal
- YJU2: ENCODE-proximal
- SLC35H1: ENCODE-proximal
- MRPL58: ENCODE-proximal
- MRPS31: ENCODE-proximal
- NGB: ENCODE-proximal
- WARS1: ENCODE-proximal
- FOXF1: ENCODE-distal
- PSMF1: ENCODE-proximal
- TBP: ENCODE-proximal
- CCDC77: ENCODE-proximal
- POLDIP2: ENCODE-proximal
- MFAP3: ENCODE-proximal
- POU2F2: ENCODE-distal
- ZSCAN22: ENCODE-proximal
- SOX8 (SRY-box transcription factor 8): ENCODE-distal
- NUDCD3: ENCODE-proximal
- EME2: ENCODE-proximal
- COMMD2: ENCODE-proximal
- DPM1: ENCODE-proximal
- C1orf74: ENCODE-proximal
- EXOC3-AS1: ENCODE-proximal
- NELFE: ENCODE-proximal
- C19orf53: ENCODE-proximal
- TMEM222: ENCODE-proximal
- SDAD1: ENCODE-proximal
- LINC01547: ENCODE-proximal
- C2CD4B: ENCODE-distal
- IL4I1: ENCODE-distal
- PPIL2: ENCODE-proximal
- ZSCAN9: ENCODE-proximal
- ANKRD30BL (ankyrin repeat domain 30B like): ENCODE-proximal
- ZNF837: ENCODE-proximal
- C18orf21: ENCODE-proximal
- SPAG8: ENCODE-proximal
- FCF1 (FCF1 rRNA-processing protein): ENCODE-proximal
- MORN1: ENCODE-proximal
- CEACAM5: ENCODE-distal
- NDOR1: ENCODE-proximal
- EME1: ENCODE-proximal
- SRBD1: ENCODE-proximal
- AOC3: ENCODE-distal
- TATDN1: ENCODE-proximal
- MTMR9: ENCODE-proximal
- SLC2A5: ENCODE-distal
- SEC13: ENCODE-proximal
- CLNS1A: ENCODE-proximal
- APOH: ENCODE-distal
- CD37 (CD37 molecule): ENCODE-distal
- FBXL6: ENCODE-proximal
- GOLGA1: ENCODE-proximal
- INTS1: ENCODE-proximal
- TRAPPC4: ENCODE-proximal
- RRS1: ENCODE-proximal
- LRG1: ENCODE-distal
- TMEM216: ENCODE-proximal
- USP30: ENCODE-proximal
- WDR25: ENCODE-proximal
- PAFAH1B2: ENCODE-proximal
- CPSF7: ENCODE-proximal
- BRF2: ENCODE-proximal
- STYXL1: ENCODE-proximal
- GEMIN7: ENCODE-proximal
- RPF2: ENCODE-proximal
- ZNF696: ENCODE-proximal
- DMAP1: ENCODE-proximal
- ZNF750: ENCODE-distal
- COMP: ENCODE-distal
- RAB11A: ENCODE-proximal
- ERBB3: ENCODE-distal
- ZNF622: ENCODE-proximal
- STOML2: ENCODE-proximal
- EIF2B1: ENCODE-proximal
- SF3A3: ENCODE-proximal
- SULT1A2: ENCODE-distal
- MICALL2 (MICAL like 2): ENCODE-distal
- UBE3B: ENCODE-proximal
- MRPL43: ENCODE-proximal
- PSMC2: ENCODE-proximal
- PPP1R11: ENCODE-proximal
- ZNF668: ENCODE-proximal
- PSMG3: ENCODE-proximal
- BAG6: ENCODE-proximal
- NOL12: ENCODE-proximal
- FAM114A2: ENCODE-proximal
- MRPL40: ENCODE-proximal
- EAF1 (ELL associated factor 1): ENCODE-proximal
- GPR132: ENCODE-distal
- STX16: ENCODE-proximal
- GRPEL2: ENCODE-proximal
- TRIP13: ENCODE-proximal
- GABPA: ENCODE-proximal
- RFC2: ENCODE-proximal
- RPS20 (ribosomal protein S20): ENCODE-proximal
- KRR1: ENCODE-proximal
- CHMP2A: ENCODE-proximal
- EIF4E2: ENCODE-proximal
- GPS2: ENCODE-proximal
- EIF3M: ENCODE-proximal
- SART1: ENCODE-proximal
- WDR24: ENCODE-proximal
- GATAD1: ENCODE-proximal
- CSAD: ENCODE-proximal
- KIAA0825: ENCODE-proximal
- RER1: ENCODE-proximal
- SF3B6: ENCODE-proximal
- ACSF3: ENCODE-proximal
- GCN1: ENCODE-proximal
- FBXW11: DoRothEA, ENCODE-proximal, ReMap
- IFT46: ENCODE-proximal
- ACSL3: ENCODE-proximal
- TIGD6: ENCODE-proximal
- MED18 (mediator complex subunit 18): ENCODE-proximal
- ECE1: DoRothEA, ENCODE-distal, ReMap
- TPRKB: ENCODE-proximal
- CFAP57: ENCODE-proximal
- FEN1: ENCODE-proximal
- ARMC6: ENCODE-distal
- OGFOD2: ENCODE-proximal
- MYH14: ENCODE-distal
- SMG8: ENCODE-proximal
- ADPRHL1: ENCODE-proximal
- OTUD7B: ENCODE-proximal
- GOLGA3 (golgin A3): ENCODE-proximal
- USP20: ENCODE-distal
- E2F4: ENCODE-proximal
- MDH2: ENCODE-proximal
- ITGB1BP1: ENCODE-distal
- RPS7: ENCODE-proximal
- AQR: ENCODE-proximal
- DUS1L (dihydrouridine synthase 1 like): ENCODE-proximal
- MAPKAP1 (MAPK associated protein 1): DoRothEA, ENCODE-proximal, ReMap
- MRGPRF: ENCODE-distal
- PCYT1A: ENCODE-proximal
- MRPL21: ENCODE-proximal
- WDR11: ENCODE-proximal
- P2RY8 (P2Y receptor family member 8): ENCODE-distal
- RSL24D1: ENCODE-proximal
- ING4 (inhibitor of growth family member 4): ENCODE-proximal
- VMA12: ENCODE-proximal
- GLTPD2: ENCODE-distal
- COA6: ENCODE-proximal
- CEACAM21: ENCODE-distal
- PTGIR: ENCODE-distal
- EIF1AD: ENCODE-proximal
- PDCD2: ENCODE-proximal
- MANBAL (mannosidase beta like): ENCODE-proximal
- EML4: ENCODE-distal
- TNFAIP1 (TNF alpha induced protein 1): ENCODE-proximal
- FUBP3: DoRothEA, ENCODE-proximal, ReMap
- NBPF1: ENCODE-proximal
- SSR2: ENCODE-proximal
- TMEM203 (transmembrane protein 203): ENCODE-proximal
- TACO1: ENCODE-proximal
- VPS52: ENCODE-proximal
- SECISBP2: ENCODE-proximal
- COA5: ENCODE-proximal
- SULT1A1: CollecTRI, ENCODE-distal, GOA; PMID 24136195
- EDC4: ENCODE-proximal
- IDH3B: ENCODE-proximal
- SZT2: ENCODE-proximal
- PRKAB1: ENCODE-proximal
- UNC50: ENCODE-proximal
- GRAMD1A: ENCODE-distal
- SCO1: ENCODE-proximal
- DCAF10: ENCODE-proximal
- NOM1: ENCODE-proximal
- METTL6: ENCODE-proximal
- TRMT112: ENCODE-proximal
- TTF1: ENCODE-proximal
- RBM28: ENCODE-proximal
- PSMG3-AS1: ENCODE-proximal
- PIGG: ENCODE-proximal
- DHRS2: ENCODE-distal
- NFS1: ENCODE-proximal
- IGHMBP2: ENCODE-proximal
- SLF1: ENCODE-proximal
- SDR42E1: ENCODE-distal
- SEC24C: ENCODE-proximal
- JMJD8 (jumonji domain containing 8): ENCODE-proximal
- HIKESHI: ENCODE-proximal
- TRIM50: ENCODE-distal
- NDUFB7: ENCODE-proximal
- SULT2A1 (sulfotransferase family 2A member 1): ENCODE-distal
- DNAJC24: ENCODE-proximal
- UTP23: ENCODE-proximal
- KCTD10: ENCODE-proximal
- ZNF740: ENCODE-proximal
- TPM3: ENCODE-proximal
- IPPK: ENCODE-proximal
- EXOC3: ENCODE-proximal
- KNSTRN: ENCODE-proximal
- GTF2H3: ENCODE-proximal
- EMC4: ENCODE-proximal
- ZBTB6: ENCODE-proximal
- FBXW8 (F-box and WD repeat domain containing 8): ENCODE-proximal
- TM4SF5: ENCODE-distal
- ZSWIM3: ENCODE-proximal
- FABP3: ENCODE-distal
- TMEM258: ENCODE-proximal
- MED23: ENCODE-proximal
- LGALS7B: ENCODE-distal
- LTN1: ENCODE-proximal
- LSM5: ENCODE-proximal
- PDCD11: ENCODE-proximal
- P2RY11: ENCODE-distal
- IPO4: ENCODE-proximal
- CDKL3: ENCODE-proximal
- TRMT10C: ENCODE-proximal
- RAB40C: DoRothEA, ENCODE-proximal, ReMap
- OXTR (oxytocin receptor): CollecTRI, DoRothEA, ExTRI, NTNU.Curated, TRRUST; PMID 10218980
- MYG1: ENCODE-proximal
- ZNF408: ENCODE-proximal
- SSBP1: ENCODE-proximal
- DPH7: ENCODE-proximal
- EVL: ENCODE-distal
- METTL25B (methyltransferase like 25B): ENCODE-proximal
- ZKSCAN4: ENCODE-proximal
- PSCA: ENCODE-proximal
- NDUFS3: ENCODE-proximal
- TRIP4: ENCODE-proximal
- SERPINF2: ENCODE-distal
- SPON2: ENCODE-distal
- INO80B: ENCODE-proximal
- NMNAT1: ENCODE-proximal
- NME1: ENCODE-proximal
- SIRT6: ENCODE-proximal
- THAP10: ENCODE-proximal
- LYZ: ENCODE-distal
- TNPO3: ENCODE-proximal
- MRPL24: ENCODE-proximal
- MBNL3: ENCODE-distal
- HAMP: ENCODE-distal
- SULT2B1: ENCODE-distal
- PCID2: ENCODE-proximal
- AJM1: ENCODE-proximal
- NUCLEOLIN: ENCODE-distal
- MTF2: ENCODE-distal
- EXD3: DoRothEA, ENCODE-proximal, ReMap
- SNRNP200: ENCODE-proximal
- QKI: ENCODE-distal
- EFCAB7: ENCODE-proximal
- GJB1: ENCODE-distal
- COQ4: ENCODE-proximal
- TYROBP: ENCODE-distal
- ADH6: ENCODE-distal
- CARD8: ENCODE-distal
- RPS6: ENCODE-proximal
- MED10: ENCODE-proximal
- EIF2A: ENCODE-proximal
- DEGS2: ENCODE-distal
- ZBTB45: ENCODE-proximal
- HNRNPA1L2: ENCODE-proximal
- FBXO28: ENCODE-proximal
- RIOK1: ENCODE-proximal
- RPF1: ENCODE-proximal
- MED15: DoRothEA, ENCODE-proximal, HOCOMOCO, ReMap
- SRP19 (signal recognition particle 19): ENCODE-proximal
- CYREN (cell cycle regulator of NHEJ): ENCODE-proximal
- STAT5A: ENCODE-distal
- PRR15L: ENCODE-distal
- PRRG2: ENCODE-proximal
- ZNF384: ENCODE-proximal
- FBXW2: ENCODE-proximal
- C3: ENCODE-distal
- MRPL28: ENCODE-proximal
- MTTP: ENCODE-distal
- MRPL27: ENCODE-proximal
- CD7: ENCODE-distal
- CUL4A: ENCODE-proximal
- HELQ: ENCODE-proximal
- EBI3: ENCODE-distal
- TOP3B: ENCODE-proximal
- NGRN: ENCODE-proximal
- ROMO1: ENCODE-proximal
- KDM5A: ENCODE-proximal
- ZSCAN25 (zinc finger and SCAN domain containing 25): ENCODE-proximal
- SHD: ENCODE-distal
- CTR9: ENCODE-proximal
- CXCL16: ENCODE-distal
- ZNF646: ENCODE-proximal
- CLEC17A: ENCODE-distal
- TIGD1: ENCODE-proximal
- CARS1: ENCODE-proximal
- FBXO17: ENCODE-distal
- TMEM230: ENCODE-proximal
- KLHL20: ENCODE-proximal
- PRODH2: ENCODE-distal
- SULT1A4: ENCODE-distal
- APPL2: ENCODE-proximal
- INTS12: ENCODE-proximal
- COL5A3: ENCODE-distal
- MAPK8IP3: ENCODE-proximal
- GALK2: ENCODE-proximal
- ALG10: ENCODE-proximal
- GSTCD: ENCODE-proximal
- C6orf89: ENCODE-proximal
- PTGS1: ENCODE-distal
- AMN: ENCODE-distal
- QSOX1: ENCODE-distal
- CA5A: ENCODE-distal
- TUT1: ENCODE-proximal
- RPS3A: CollecTRI, DoRothEA, TRRUST; PMID 12463423
- DPCD: ENCODE-proximal
- ANTKMT: ENCODE-proximal
- LMAN2: ENCODE-proximal
- ZNF35: ENCODE-proximal
- ERBB2: CollecTRI, DoRothEA, JASPAR, TRRUST; PMID 7914192
- PPAN: ENCODE-proximal
- UTP11: ENCODE-proximal
- AGO3: ENCODE-proximal
- TWIST2 (twist family bHLH transcription factor 2): ENCODE-distal
- ZNRD2: ENCODE-proximal
- RTEL1: ENCODE-proximal
- DCDC1: ENCODE-proximal
- SUPT4H1: ENCODE-proximal
- TNRC6A: ENCODE-proximal
- NDUFB9 (NADH:ubiquinone oxidoreductase subunit B9): ENCODE-proximal
- KHDC4: ENCODE-proximal
- PTPRE (protein tyrosine phosphatase receptor type E): ENCODE-distal
- TAF12: ENCODE-proximal
- GUSBP1: ENCODE-proximal
- SPSB3: ENCODE-proximal
- CSNK2B (casein kinase 2 beta): ENCODE-proximal
- NDUFA13: ENCODE-proximal
- ZNF549: ENCODE-proximal
- AKR1C1: ENCODE-distal
- YRDC: ENCODE-proximal
- SCAND1: ENCODE-proximal
- AREL1: ENCODE-proximal
- ZNF461: ENCODE-proximal
- FUT3: ENCODE-distal
- ZNF846: ENCODE-proximal
- ASB6: ENCODE-proximal
- KCTD5: ENCODE-proximal
- CNFN: ENCODE-distal
- MTOR: ENCODE-proximal
- ZC3H10: ENCODE-proximal
- CEACAM6: ENCODE-distal
- NSA2: ENCODE-proximal
- NOP53: ENCODE-distal
- DBNL: ENCODE-proximal
- RRP15: ENCODE-proximal
- RPS25: ENCODE-proximal
- DMPK: ENCODE-distal
- AURKAIP1: ENCODE-proximal
- SERPIND1: ENCODE-distal
- MRPS18C: ENCODE-proximal
- SLX9: ENCODE-proximal
- REXO4: ENCODE-proximal
- ICAM3: ENCODE-distal
- OVCA2: ENCODE-proximal
- LYPLA2: ENCODE-proximal
- TBX21: ENCODE-distal
- ISY1: ENCODE-proximal
- ADPRS: ENCODE-proximal
- DPP9: ENCODE-proximal
- SP2: ENCODE-proximal
- ZNF3: ENCODE-proximal
- TMCO1 (transmembrane and coiled-coil domains 1): ENCODE-proximal
- MED8: ENCODE-proximal
- FAM32A: ENCODE-proximal
- NUP107: ENCODE-proximal
- TMEM101: ENCODE-proximal
- NOTUM: ENCODE-distal
- SMUG1: ENCODE-proximal
- PPP1R15B: ENCODE-proximal
- DPM3: ENCODE-proximal
- ACOT8: ENCODE-proximal
- NR1H2: ENCODE-proximal
- TOMM70: CollecTRI, DoRothEA, DoRothEA-A, HTRI, HTRIdb, TRRUST; PMID 17167546
- NOXA1: ENCODE-proximal
- SLC39A5: ENCODE-distal
- IFT20: ENCODE-proximal
- ZSCAN12: ENCODE-proximal
- KBTBD4 (kelch repeat and BTB domain containing 4): ENCODE-proximal
- EPN1: ENCODE-proximal
- UBE4A: ENCODE-proximal
- TRMU: ENCODE-proximal
- VPS25: ENCODE-proximal
- TTC39B: ENCODE-distal
- TVP23B: ENCODE-proximal
- NOC3L: ENCODE-proximal
- USPL1: ENCODE-proximal
- NUDT1: ENCODE-proximal
- GATA2: ENCODE-distal
- DPEP1: ENCODE-distal
- PPIL3: ENCODE-proximal
- MTERF4: ENCODE-proximal
- TOMM22: ENCODE-proximal
- TRIM41: DoRothEA, ENCODE-proximal, ReMap
- AAR2 (AAR2 splicing factor): ENCODE-proximal
- BANF1: ENCODE-proximal
- MAN2C1: ENCODE-proximal
- XG: ENCODE-distal
- HEMK1: ENCODE-proximal
- NKD1: ENCODE-distal
- FXYD1 (FXYD domain containing ion transport regulator 1): ENCODE-distal
- ALG10B: ENCODE-proximal
- TEFM: ENCODE-proximal
- RPL29: ENCODE-proximal
- SNRNP27: ENCODE-proximal
- AP1G2: ENCODE-distal
- GPR55 (G protein-coupled receptor 55): ENCODE-distal
- DNAJC14: ENCODE-proximal
- ADPRM: ENCODE-proximal
- G6PC1: ENCODE-distal
- PLCG2: ENCODE-distal
- PRPF6 (pre-mRNA processing factor 6): ENCODE-proximal
- TAL1: ENCODE-distal
- HMGXB3: ENCODE-proximal
- NOSIP: DoRothEA, ENCODE-proximal, ReMap
- CAPS: ENCODE-distal
- NIPBL (NIPBL cohesin loading factor): ARACNe-GTEx, DoRothEA, ENCODE-proximal, ReMap
- GFM2: ENCODE-proximal
- VPS9D1: DoRothEA, ENCODE-proximal, ReMap
- ZDHHC4: ENCODE-proximal
- NUBP2 (NUBP iron-sulfur cluster assembly factor 2, cytosolic): ENCODE-proximal
- TMEM69: ENCODE-proximal
- RB1: ARACNe-GTEx, CollecTRI, DoRothEA, ExTRI, FANTOM4, ORegAnno; PMID 16738312, 15618023
- DNAJB6: DoRothEA, ENCODE-proximal, ReMap
- HIRA: DoRothEA, ENCODE-proximal, ReMap
- MRPS34: ENCODE-proximal
- ARPC5L (actin related protein 2/3 complex subunit 5 like): DoRothEA, ENCODE-proximal, HOCOMOCO, JASPAR, ReMap
- CCNK: ENCODE-distal
- YKT6: ENCODE-proximal
- MTIF2 (mitochondrial translational initiation factor 2): ENCODE-proximal
- PSMD11: ENCODE-proximal
- METTL9: ENCODE-proximal
- FGFR3 (fibroblast growth factor receptor 3): ENCODE-distal
- ZMPSTE24: ENCODE-proximal
- ZBTB26: ENCODE-proximal
- SCML1: ENCODE-proximal
- CDH15: ENCODE-distal
- UQCC1: DoRothEA, ENCODE-proximal, ReMap
- CAGE1: ENCODE-proximal
- MTG2: ENCODE-proximal
- UBL5: ENCODE-proximal
- DDOST: ENCODE-proximal
- EBNA1BP2: ENCODE-proximal
- BRCA1: CollecTRI, DoRothEA, ENCODE-distal, ExTRI, FANTOM4, GEREDB, IntAct, ReMap; PMID 10773883
- JRK (Jrk helix-turn-helix protein): ENCODE-proximal
- JMJD4 (jumonji domain containing 4): ENCODE-proximal
- MRPL16: ENCODE-proximal
- MRPL20: ENCODE-proximal
- ACP2 (acid phosphatase 2, lysosomal): ENCODE-proximal
- CDK5RAP1: ENCODE-proximal
- SENP1: ENCODE-proximal
- DDX55: ENCODE-proximal
- MRPL3: ENCODE-proximal
- RNF185: ENCODE-proximal
- UBE2G2: ENCODE-proximal
- SERP1: ENCODE-proximal
- LRRC49: ENCODE-proximal
- IMPACT (impact RWD domain protein): ENCODE-proximal
- CSTF2T: ENCODE-proximal
- ZNF394: ENCODE-proximal
- FAM180B: ENCODE-proximal
- TMEM208: ENCODE-proximal
- RPL37: ENCODE-proximal
- SKAP1 (src kinase associated phosphoprotein 1): DoRothEA, ENCODE-distal, ReMap
- SFSWAP: ENCODE-proximal
- ASPSCR1: DoRothEA, ENCODE-distal, HOCOMOCO, ReMap
- ETFB: ENCODE-distal
- EXOSC3: ENCODE-proximal
- ARHGAP1: ENCODE-proximal
- MOCS3: ENCODE-proximal
- BRD9: ENCODE-proximal
- SLC39A13: ENCODE-proximal
- COPS2: ENCODE-proximal
- ATP5MK: ENCODE-proximal
- HPN: ENCODE-distal
- MCRS1: ENCODE-proximal
- SHARPIN: ENCODE-proximal
- DCP1A: ENCODE-proximal
- NFKBIL1: ENCODE-proximal
- ETV4: ENCODE-distal
- ZNF205: CollecTRI, DoRothEA, ENCODE-proximal, TRRUST; PMID 22306510
- SP140: ENCODE-distal
- LZIC: ENCODE-proximal
- SERPINF1: ENCODE-distal
- ANAPC15: ENCODE-proximal
- SNRPB: ENCODE-proximal
- PMF1: ENCODE-proximal
- GNGT2 (G protein subunit gamma transducin 2): ENCODE-distal
- EXOSC4: ENCODE-proximal
- TTC4: ENCODE-proximal
- VPS51: ENCODE-proximal
- ERCC6L2-AS1: ENCODE-proximal
- SPATA2 (spermatogenesis associated 2): ENCODE-proximal
- YBEY: ENCODE-proximal
- TRAPPC10: DoRothEA, ENCODE-proximal, HOCOMOCO, JASPAR, ReMap
- GPX2: ENCODE-distal
- SEC22B: ENCODE-proximal
- PCED1A: ENCODE-proximal
- TTC14: ENCODE-proximal
- CCDC137: ENCODE-proximal
- SEC11A: ENCODE-proximal
- B3GAT3: ENCODE-proximal
- NIF3L1: ENCODE-proximal
- STAT5B: ENCODE-distal
- MRPS23: ENCODE-proximal
- UBAC1 (UBA domain containing 1): ENCODE-distal, ENCODE-proximal
- CAP1: DoRothEA, ENCODE-proximal, HOCOMOCO, JASPAR, ReMap
- CCAR2: ENCODE-proximal
- UTS2R: ENCODE-distal
- TRUB2: ENCODE-proximal
- IL12RB1: ENCODE-distal
- OXLD1: ENCODE-proximal
- HLF: ENCODE-distal
- NEK6: DoRothEA, ENCODE-distal, ReMap
- JSRP1: ENCODE-distal
- BMS1: ENCODE-proximal
- SOAT2: ENCODE-distal
- RARS1: ENCODE-proximal
- RPS18: ENCODE-proximal
- ZNF276: ENCODE-proximal
- MRPL53 (mitochondrial ribosomal protein L53): ENCODE-proximal
- CHCHD2: ENCODE-proximal
- RHOT2: ENCODE-proximal
- SGK1: ENCODE-distal
- RPS21: ENCODE-proximal
- WDR83: ENCODE-proximal
- ZNHIT2: ENCODE-proximal
- C5orf34: ENCODE-proximal
- FUT6: ENCODE-distal
- PHB2: ENCODE-proximal
- YIPF2: ENCODE-proximal
- POLL: ENCODE-proximal
- DLK1: ENCODE-distal
- FBXO22: ENCODE-proximal
- NUF2 (NUF2 component of NDC80 kinetochore complex): ENCODE-proximal
- GIN1: ENCODE-proximal
- GNA15: ENCODE-distal
- SF3B2: ENCODE-proximal
- MBTPS2: ENCODE-proximal
- ZC3HC1: ENCODE-proximal
- NR1H3: ENCODE-proximal
- NXNL2: ENCODE-distal
- NUP214: ENCODE-proximal
- ZNF165 (zinc finger protein 165): ENCODE-proximal
- GTF2H2: ENCODE-distal
- THOC5: ENCODE-proximal
- IGSF1: ENCODE-distal
- RAB34: ENCODE-distal
- MRM2: ENCODE-proximal
- LAS1L: ENCODE-proximal
- PSMB7: ENCODE-proximal
- PSMA6 (proteasome 20S subunit alpha 6): ENCODE-proximal
- TUFM: ENCODE-proximal
- VPS16: ENCODE-proximal
- ZIM2: ENCODE-distal
- PPIL1: ENCODE-proximal
- MUL1: ENCODE-proximal
- UBL7: ENCODE-proximal
- WDR83OS: ENCODE-proximal
- SLC33A1: ENCODE-proximal
- RIPOR3 (RIPOR family member 3): ENCODE-distal
- CD79A: CollecTRI, ENCODE-distal, ExTRI, TFactS; PMID 14500810
- RUVBL1: DoRothEA, ENCODE-proximal, ReMap
- PDCD6: ENCODE-proximal
- FBXL18: ENCODE-proximal
- SDHAF2: ENCODE-proximal
- ELOVL2 (ELOVL fatty acid elongase 2): ENCODE-distal
- RFXANK: ENCODE-proximal
- MTRF1: ENCODE-proximal
- SMIM7: ENCODE-proximal
- ZNF485: ENCODE-proximal
- TWNK: ENCODE-proximal
- SLC52A2: ENCODE-proximal
- ZBTB43 (zinc finger and BTB domain containing 43): ENCODE-proximal
